1,2,3,4,6,7,8-heptachlorodibenzodioxin
Pusa sibirica, Comparative Toxicogenomics Database, MeSH C046839

1,2,3,4,6,7,8-heptachlorodibenzodioxin results in increased expression of mRNA:
- AHR (PMID 16111922)
